C-type lectin receptor signaling pathway
Network pharmacology-based study of the molecular mechanisms of Qixuekang in treating COVID-19 during the recovery period. Jing Tian, et al. Int J Clin Exp Pathol. 2020;13(10):2677-2690. PMC7642714, Figure 8

C-type lectin receptor signaling pathway. The red nodes represent COVID-19 during the recovery period-related targets of Qixuekang.

Automatic matches of the figure's words to Homo sapiens gene names (unchecked): RELB, SYK, TH, CBLB, RHOA, LSP1, BCL3, CYLD, FRY
